CCL14 (chemokine (C-C motif) ligand 14)
Signalling relations curated in SPIKE. Organism: Homo sapiens.

- Interacts with: ARRB1 (Y2H) [PMID 17145710, 17353931]